MNXR166022: dolichyl-diphosphate--polyphosphate phosphotransferase

Reaction: [phosphate](n+1) + a di-trans,poly-cis-dolichyl phosphate = [phosphate](n) + a di-trans,poly-cis-dolichyl diphosphate
Not balanced or not checked.
EC numbers: 2.7.4.20 (dolichyl-diphosphate--polyphosphate phosphotransferase)

The same reaction in each source database:
- Rhea 19417: a di-trans,poly-cis-dolichyl diphosphate + [phosphate](n) = [phosphate](n+1) + a di-trans,poly-cis-dolichyl phosphate
